PIP5K1A (Phosphatidylinositol 4-phosphate 5-kinase type-1 alpha, Q99755), Homo sapiens
============================================================

Lipid metabolism enzyme curated in SwissLipids (SLP:000000554). Curated reactions: 2.

- 1-octadecanoyl-2-(5Z,8Z,11Z,14Z-eicosatetraenoyl)-sn-glycero-3-phospho-1D-myo-inositol-4-phosphate + ATP => ADP + 1-octadecanoyl-2-(5Z,8Z,11Z,14Z-eicosatetraenoyl)-sn-glycero-3-phospho-1D-myo-inositol-4,5-bisphosphate + H+ [RHEA:40364]
- 1,2-dihexadecanoyl-sn-glycero-3-phospho-(1D-myo-inositol-4-phosphate) + ATP => 1,2-dihexadecanoyl-sn-glycero-3-phospho-(1D-myo-inositol-4,5-bisphosphate) + ADP + H+ [RHEA:65357]